alanylproline
Mus musculus, Comparative Toxicogenomics Database, MeSH C038123

Effects on cell and tissue processes:
- [Zearalenone affects metabolic process] which results in decreased abundance of alanylproline, in Liver (PMID 34537261)
- [Arsenic affects peptide metabolic process] which results in increased abundance of alanylproline, in Serum (PMID 37888683)
- GW 4064 inhibits the reaction [[Arsenic affects peptide metabolic process] which results in increased abundance of alanylproline analog], in Serum (PMID 37888683)
